Ortholog: MerR family transcriptional regulator, Zn(II)-responsive regulator of zntA
KEGG ortholog K13638
Symbol: zntR

[Functional classification]
* KEGG Orthology (KO) > Brite Hierarchies > Protein families: genetic information processing > Transcription factors
* Transcription factors > Prokaryotic type > Helix-turn-helix > MerR family

[Genes in model organisms]
* Escherichia coli K-12 MG1655: zntR

[Cross-references]
* COG: COG0789

[References]
* Khan S et al. The functional analysis of directed amino-acid alterations in ZntR from Escherichia coli. Biochem Biophys Res Commun 299:438-45 (2002) doi:10.1016/S0006-291X(02)02660-8
